A drug

Properties
Formula: C8H8O3
Exact mass: 152.0473
Mol weight: 152.15

Efficacy
Pharmaceutic aid (antifungal preservative)

This drug is Methyl parahydroxybenzoate (JP19).
KEGG drug D01400
Also called: Methylparaben (NF)

Classification
Drugs listed in the Japanese Pharmacopoeia > Chemicals

Comment
Component of Absorptive ointment
Chemical structure group: DG02872
Product (mixture): D05354<JP>

Cross-references
CAS: 99-76-3
PubChem: 7848463
ChEBI: 31835
PDB-CCD: MPB[PDBj]
LigandBox: D01400
J-GLOBAL: J3.996I
